microRNA: hsa-miR-6508-3p
Species: Homo sapiens
Database: miRTarBase
Content: experimentally tested microRNA to target interactions; genes are those of the organism named

Weak evidence from HITS-CLIP, PMID 19536157 (1):
ZNF154

Weak evidence from HITS-CLIP, PMID 23313552 (5):
ATXN2, DCAF7, ITPRIPL2, LMBR1L, PDE4C

Weak evidence from HITS-CLIP, PMID 23706177 (1):
- EIF4EBP1 (eukaryotic translation initiation factor 4E binding protein 1)

Weak evidence from HITS-CLIP, PMID 23824327 (12):
TACO1, TMEM41B, UGDH, BRMS1L, CSRP1, ATP5F1A, NKX2-3, ZYG11B, AAK1, ZNF878, MED16, CD3D

Weak evidence from PAR-CLIP, PMID 20371350 (1):
- RBM23 (RNA binding motif protein 23)

Weak evidence from PAR-CLIP, PMID 21572407 (4):
- ZNF410 (zinc finger protein 410)
- SFPQ (splicing factor proline and glutamine rich)
- ZNF585B (zinc finger protein 585B)
- HSPA4L (heat shock protein family A (Hsp70) member 4 like)

Weak evidence from PAR-CLIP, PMID 22012620 (2):
- MBL2 (mannose binding lectin 2)
- TOMM40L (translocase of outer mitochondrial membrane 40 like)

Weak evidence from PAR-CLIP, PMID 22291592 (4):
TMEM67, TLN2, BCL11B, ZBTB40

Weak evidence from PAR-CLIP, PMID 23446348 (9):
ARRDC2, CCL5, DARS2, FAM89A, FOS, FXYD5, ORAI2, SLIT1, WSB1

Weak evidence from PAR-CLIP, PMID 23592263 (15):
ASB16, CDC5L, CNNM4, EEPD1, FSTL4, FURIN, ITPRIP, LPAR2, NR6A1, POLR2J3, PPIC, TAF8, TECPR2, UBTF, UPK3BL1

Weak evidence from PAR-CLIP, PMID 23708386 (1):
PADI3

Weak evidence from PAR-CLIP, PMID 24398324 (1):
NPHP3

Weak evidence from PAR-CLIP, PMID 26701625 (12):
- RAB1B (RAB1B, member RAS oncogene family)
- MTHFD1 (methylenetetrahydrofolate dehydrogenase, cyclohydrolase and formyltetrahydrofolate synthetase 1)
- KLC2 (kinesin light chain 2)
- RALBP1 (ralA binding protein 1)
- CDKN1A (cyclin dependent kinase inhibitor 1A)
- NCKAP5L (NCK associated protein 5 like)
- ARPIN (actin related protein 2/3 complex inhibitor)
- RHOA (ras homolog family member A)
- TMEM201 (transmembrane protein 201)
- SMCR8 (SMCR8-C9orf72 complex subunit)
- CDR2L (cerebellar degeneration related protein 2 like)
- CCT7 (chaperonin containing TCP1 subunit 7)

Weak evidence from PAR-CLIP, PMID 27292025 (6):
- FBXO48 (F-box protein 48)
- DNMT3A (DNA methyltransferase 3 alpha)
- POP5 (POP5 ribonuclease P/MRP subunit)
- LIPG (lipase G, endothelial type)
- TTC22 (tetratricopeptide repeat domain 22)
- MRPS23 (mitochondrial ribosomal protein S23)
